3,5-dimethoxy-4'-hydroxystilbene
Bos taurus, Comparative Toxicogenomics Database, MeSH C506282

3,5-dimethoxy-4'-hydroxystilbene results in decreased activity of protein:
- POLA1, POLD1 (PMID 11316812)

Effects on cell and tissue processes:
- 3,5-dimethoxy-4'-hydroxystilbene inhibits the reaction [POLA1 protein results in increased DNA biosynthetic process] (PMID 11316812)
- 3,5-dimethoxy-4'-hydroxystilbene inhibits the reaction [POLD1 protein results in increased DNA biosynthetic process] (PMID 11316812)
